Pathway figure: Neurosteroid biosynthetic pathway
Paper: 5α-Reduced Neurosteroids Sex-Dependently Reverse Central Prenatal Programming of Neuroendocrine Stress Responses in Rats. Paula J. Brunton, et al. J Neurosci. 2015 Jan 14;35(2):666-677. PMC4293416, F1
Candidate Homo sapiens genes, from OCR of the figure and alias matching: AKR1C4, DHRS9, DPYD, DPYS, HSD17B1, HSD3B1

Caption: Neurosteroid biosynthetic pathway. The enzymes and intermediates involved in the synthesis of AP and 3β-diol from steroid precursors. Common names are in bold with chemical names beneath. Enzymes are in italics. Dashed arrows indicate a reversible reaction. Abbreviations: 5αR, 5α-Reductase; 3α-, 3β-, 17α-, 17β-HSD, hydroxysteroid dehydrogenase.
